Organism: Homo sapiens

Regulation collected from pathway and interaction resources:
- IL2 (Interleukin-2) activates (majority of sources) or inhibits [this gene product] [ACSN, CellCall, CellTalkDB, DIP, DLRP, Fantom5, Guide2Pharma, HINT, HPMR, HPRD, InnateDB, NetPath, Ramilowski2015, SIGNOR, SPIKE, UniProt, Wang, connectomeDB2020, iTALK, scConnect; PMID 10662798, 15265897, 8049354, 8006584, 11418623, 16293754, 16477002, 22446627, 28405498, 7681595, 15933202, 8568232, 8260650, 1631559, 10807786, 10820393, 10849428, 12095053, 15289500, 15563472, 16212621, 16799562, 17371980, 1825141, 18758473, 19528259, 19833085, 20856220, 21840487, 22224781, 23124025, 23180781, 23331499, 23650441, 24829413, 26192618, 26755705, 2965306, 6164929, 7512720, 7521688, 7829965, 8683106, 9625766]
- IL2RB (Interleukin-2 receptor subunit beta) inhibits [this gene product] [DIP, HINT, HPRD, InnateDB, Lit-BM-17, NetPath, SPIKE, Wang; PMID 10903799, 8006584, 1545122, 16293754, 16477002, 20816854, 22446627, 23104097, 28405498, 7681595, 8026467, 11886175, 15178252, 8568232, 7514277, 8260650, 11851401, 16189514]
- IL15 (Interleukin-15) activates [this gene product] [CellCall, CellTalkDB, DIP, DLRP, Fantom5, Guide2Pharma, HINT, HPMR, HPRD, Lit-BM-17, NetPath, Ramilowski2015, SIGNOR, SPIKE, Wang, connectomeDB2020, iTALK, scConnect; PMID 1526589, 78568232, 15265897, 8568232, 10903799, 8178155, 9371812, 19710453, 23104097, 86, 8026467, 11418623, 16189514]
- IL4 (Interleukin-4) activates [this gene product] [CellCall, CellTalkDB, DLRP, Fantom5, Guide2Pharma, HINT, HPMR, HPRD, InnateDB, KEGG, Lit-BM-17, NetPath, Ramilowski2015, SIGNOR, SPIKE, Wang, connectomeDB2020, iTALK, scConnect; PMID 79183788266078, 7918378, 18243101, 23103943, 31387945, 8266078, 9799097, 11815609, 827, 11418623, 17145710]
- IL7 (Interleukin-7) activates [this gene product] [CellCall, CellTalkDB, DIP, DLRP, Fantom5, Guide2Pharma, HINT, HPMR, HPRD, InnateDB, Lit-BM-17, Ramilowski2015, SIGNOR, SPIKE, Wang, connectomeDB2020, iTALK, scConnect; PMID 11858939, 7522165, 9010926, 8128231, 9371812, 8266077, 11418623, 20089933, 17145710]
- IL4R (Interleukin-4 receptor subunit alpha) activates [this gene product] [Cui2007, HINT, HPRD, InnateDB, Lit-BM-17, NetPath, SIGNOR, SPIKE, SignaLink3, Wang; PMID 18243101, 31387945, 8266078, 8266076, 12704343, 17145710, 23331499]
- JAK3 (Tyrosine-protein kinase JAK3) acts on [this gene product] [DIP, HINT, HPRD, InnateDB, NetPath, PhosphoPoint, SPIKE, Wang; PMID 7973658, 10629052, 7973657, 10856136, 15621723, 7973659, 16189514]
- IL9 (Interleukin-9) activates [this gene product] [CellCall, CellTalkDB, DLRP, Fantom5, Guide2Pharma, HPMR, Kirouac2010, NetPath, Ramilowski2015, SIGNOR, SPIKE, Wang, connectomeDB2020, iTALK, scConnect; PMID 9535918, 7718508, 11418623]
- ICAM1 (Intercellular adhesion molecule 1) acts on [this gene product] [CellTalkDB, Cellinker, Fantom5, HPRD, Ramilowski2015, SPIKE, iTALK; PMID 1976256, 16189514]
- IL21 (Interleukin-21) activates [this gene product] [CellCall, CellTalkDB, Fantom5, Guide2Pharma, HINT, HPMR, InnateDB, Ramilowski2015, SIGNOR, Wang, connectomeDB2020, iTALK, scConnect; PMID 11418623, 37339051]
- IL2RA (Interleukin-2 receptor subunit alpha) inhibits [this gene product] [InnateDB, NetPath, Wang; PMID 8568232, 8260650]
- JAK1 (Tyrosine-protein kinase JAK1) inhibits [this gene product] [HPRD, NetPath, PhosphoPoint, SPIKE, Wang; PMID 7973658, 8580378]
- AXL (Tyrosine-protein kinase receptor UFO) acts on [this gene product] [HPRD, PhosphoPoint; PMID 16308569]
- IL13 (Interleukin-13) acts on [this gene product] [CellCall, CellTalkDB, DLRP, Ramilowski2015, connectomeDB2020, iTALK; PMID 8920992]
- Signalling regulators without a cited paper, each activates [this gene product]: B2M, CD247, CD3D, CD3E, CD3G, CD8A, CD8B, HLA-A [Wang]
- Signalling regulators without a cited paper, each inhibits [this gene product]: CBL, CBLB, CBLC, CISH, LCK, PTPN6, RHOA, SOCS1, SOCS2, SOCS3, SOCS4, SOCS5, SOCS7 [Wang]; IL1RN [Guide2Pharma, scConnect]
- RXRA (Retinoic acid receptor RXR-alpha) induces transcription of [this gene product] [TRRUST, DoRothEA confidence D; PMID 12149223]
- Binding partners, no direction known: CAPNS1 [HPRD, SPIKE; PMID 9326644, 16189514]; IL15RA [HPRD, Wang; PMID 11418623, 7641685]; IL21R [HINT, Wang; PMID 37339051]; [this gene product] [DIP, HINT, NetPath; PMID 16477002, 23103943, 15621723, 7973658, 8266078]; IL7R [HPRD, InnateDB, NetPath, SPIKE, Wang; PMID 8266077, 20167604]; IL9R [HPRD, NetPath, SPIKE, Wang; PMID 11418623, 7718508]; SHB [HPRD, NetPath, SPIKE; PMID 12200137]

Intercellular roles and location: adhesion, cell adhesion, cell surface, extracellular, intracellular, plasma membrane, plasma membrane transmembrane, receptor, transmembrane, transmembrane predicted
SIGNOR pathways: iCAF signaling in PDAC
NetPath pathways: Interleukin-2 (IL-2); Interleukin-4 (IL-4); Interleukin-7 (IL-7); Interleukin-9 (IL-9); Kit Receptor
SignaLink pathways: JAK/STAT

Target: IL2RG
Identifier: P31785
Protein name: Cytokine receptor common subunit gamma